3-deoxyglycero-galacto-nonulosonic acid
Homo sapiens, Comparative Toxicogenomics Database, MeSH C050008

Effects on cell and tissue processes:
- [Uranium affects carboxylic acid metabolic process] which results in increased secretion of 3-deoxyglycero-galacto-nonulosonic acid, in Kidney Tubules, Proximal, Epithelial Cells, Cell Line (PMID 35525329)
